GABA shunt (MetaCyc pathway)

6 reactions in ModelSEED biochemistry, ordered through shared intermediates.

1. H2O + NAD + L-Glutamate <=> NADH + NH3 + 2-Oxoglutarate + H+
  L-glutamate:NAD+ oxidoreductase (deaminating), rxn00182; EC 1.4.1.2, 1.4.1.3, 1.4.1.4; dG'0 8.2 +/- 1.5 kcal/mol (openTECR)
2. 2-Oxoglutarate + GABA <=> L-Glutamate + 4-Oxobutanoate
  4-aminobutanoate:2-oxoglutarate aminotransferase, rxn01204; EC 2.6.1.19; dG'0 1.6 +/- 0.6 kcal/mol (openTECR)
3. H2O + NADP + L-Glutamate <=> NADPH + NH3 + 2-Oxoglutarate + H+
  L-Glutamate:NADP+ oxidoreductase (deaminating), rxn00184; EC 1.4.1.3, 1.4.1.4; dG'0 8.4 +/- 0.6 kcal/mol (openTECR)
4. L-Glutamate + H+ => CO2 + GABA
  L-glutamate 1-carboxy-lyase (4-aminobutanoate-forming), rxn00194; EC 4.1.1.15; dG'0 -3.1 +/- 1.0 kcal/mol (Group contribution)
5. H2O + NAD + 4-Oxobutanoate => NADH + Succinate + 2 H+
  Succinate-semialdehyde:NAD+ oxidoreductase, rxn00508; EC 1.2.1.16, 1.2.1.24; dG'0 -8.0 +/- 0.7 kcal/mol (eQuilibrator)
6. H2O + L-Glutamate + NAD-P-OR-NOP <=> NH3 + 2-Oxoglutarate + H+ + NADH-P-OR-NOP
  glutamate dehydrogenase [NAD(P)+], rxn19826; EC 1.4.1.3

Classes: 4-Aminobutanoate Degradation; L-glutamate Degradation; Amine and Polyamine Degradation; Proteinogenic Amino Acid Degradation; Amino Acid Degradation; Degradation/Utilization/Assimilation

Contains: 4-aminobutanoate degradation I; L-glutamate biosynthesis II; L-glutamate biosynthesis III; L-glutamate degradation I; L-glutamate degradation IX (via 4-aminobutanoate); L-glutamate degradation X